Source: MetaCyc pathway diagram

Processes:
1. NADP+ + D-glucopyranose 6-phosphate => NADPH + H+ + 6-phospho D-glucono-1,5-lactone
   catalysed by: Zwf (inhibited by PLP, 1-fluoro-2,4-dinitrobenzene); Zwf (inhibited by NADPH); glucose-6-phosphate dehydrogenase; Zwf (inhibited by D-ribulose 5-phosphate [outer membrane-bounded periplasmic space], ATP [outer membrane-bounded periplasmic space]); G6PD
2. H2O + 6-phospho D-glucono-1,5-lactone => H+ + D-gluconate 6-phosphate
   catalysed by: 6PGL; Pgl; 6-phosphogluconolactonase [peroxisome]; 6PGL [endoplasmic reticulum]
3. NADP+ + D-gluconate 6-phosphate => CO2 + NADPH + D-ribulose 5-phosphate
   catalysed by: 6-phosphogluconate dehydrogenase; GndA; Gnd (inhibited by D-ribulose 5-phosphate, ATP, NADPH, β-D-fructose 1,6-bisphosphate)

The pathway described above is: pentose phosphate pathway (oxidative branch) I

Identifier: OXIDATIVEPENT-PWY
